PPFIA1 (protein tyrosine phosphatase, receptor type, f polypeptide (PTPRF), interacting protein (liprin), alpha 1)
Signalling relations curated in SPIKE. Organism: Homo sapiens.

Upstream: ATM regulates (effect not stated) PPFIA1 by phosphorylation [Matsuoka 2007, PMID 17525332]
Interacts with: PPFIA2 (IP) [PMID 16713569]; PPFIBP1 (IP) [PMID 16713569]; PPFIBP2 (IP) [PMID 16713569]; PPFIA3 (IP) [PMID 16713569]; AGTPBP1 (IP) [PMID 16713569]; PTPRD (IP) [PMID 16713569]; PTPRF (IP) [PMID 16713569]; PTPRS (IP) [PMID 16713569]; GIT1 (IP) [PMID 16713569]; PPP2R5D (IP) [PMID 16189514, 16713569]; MBIP (IP) [PMID 16189514, 16713569]; NCOA2 (IP) [PMID 16713569]; ERC1 (IP) [PMID 16713569]; NF2 (IP) [PMID 16713569]; TNNT1 (IP) [PMID 16189514, 16713569]; MED19 (IP) [PMID 16713569]